A biosynthetic gene cluster
Organism: Aspergillus nidulans FGSC A4 (NCBI taxon 227321)
Biosynthetic class: NRPS, Type I
Locus: BN001302.1, positions 3924000-3948000
Annotation: completeness unknown, quality questionable.

Genes, in cluster order
- ANIA_03496 (CBF76036.1): putative nonribosomal peptide synthetase (Eurofung). predicted role: biosynthetic; domain order PP-binding - Condensation_DCL - AMP-binding - PCP - Condensation_DCL - AMP-binding - PCP
- ANIA_03495 (CBF76038.1): nonribosomal peptide synthase, putative (Eurofung). predicted role: biosynthetic; domain order Condensation_DCL - AMP-binding - TD
- ANIA_03494 (CBF76040.1): conserved hypothetical protein
- ANIA_03493 (CBF76042.1): conserved hypothetical protein
- ANIA_03492 (CBF76044.1): conserved hypothetical protein
- ANIA_03491 (CBF76046.1): conserved hypothetical protein. predicted role: transport
- ANIA_03490 (CBF76048.1): conserved hypothetical protein. predicted role: biosynthetic, additional; domain order AMP-binding

Assembly line
Modules named Unk have no recorded position, so they may be out of order or listed twice.
Module Unk01 on ANIA_03496 (NRPS type1): adenylation selecting asparagine [Structure-based inference [PMID 27294372]]
Module Unk02 on ANIA_03496 (NRPS type1): adenylation selecting glutamine [Structure-based inference [PMID 27294372]]
Module Unk03 on ANIA_03495 (NRPS type1): adenylation selecting leucine [Structure-based inference [PMID 27294372]]

References: PMID 27294372, doi:10.1016/j.chembiol.2008.03.020

This cluster makes fellutamide B (MIBiG BGC0001399).

Compounds
- fellutamide B: C27H49N5O7, 555.3632 Da; SMILES [H][C@@](CC(C)C)(NC(=O)[C@]([H])(CCC(N)=O)NC(=O)[C@]([H])(CC(N)=O)NC(=O)C[C@H](O)CCCCCCCCC)C=O; bioactivity: cytotoxic at 10.0 micromolar; database ids npatlas:NPA014580, pubchem:9829143